Relations of Homo sapiens RRM1 in KEGG, through Pathway Commons
The pairs below are inferred automatically from reactions and complexes. Any citations are for those, not for the pair itself.

RRM1 catalyses a step that follows the step catalysed by EXTL3; GBA3; GBGT1 [PMID 16376858, 23255552]; GCNT3 [PMID 9915862, 16376858, 35508452]; GCNT4; GYS2 [PMID 8602861, 9857012, 14729598, 15238248]; PLOD3.